UDP-glucuronate + NAD+ <=> UDP-L-Ara4O + CO2 + NADH + H+
KEGG reaction R07658

Equation:
UDP-glucuronate + NAD+ <=> UDP-L-Ara4O + CO2 + NADH + H+

Compounds:
NAD+ (C00003, C21H28N7O14P2)
NADH (C00004, C21H29N7O14P2)
CO2 (C00011, CO2)
H+ (C00080, H)
UDP-glucuronate (C00167, C15H22N2O18P2)
UDP-L-Ara4O (C16155, C14H20N2O16P2)

Substrate-product pairs:
NAD+ / NADH (RC00001)
UDP-glucuronate / UDP-L-Ara4O (RC01812)

Pathways:
Biosynthesis of various nucleotide sugars (map00541)
Metabolic pathways (map01100)
Biosynthesis of nucleotide sugars (map01250)

Modules:
Und-P-alpha-L-Ara4N biosynthesis, UDP-Glc => UDP-L-Ara4FN => Und-P-alpha-L-Ara4N (M00761)

Enzymes:
UDP-glucuronic acid dehydrogenase (UDP-4-keto-hexauronic acid decarboxylating) (EC 1.1.1.305)

Orthologs:
UDP-4-amino-4-deoxy-L-arabinose formyltransferase / UDP-glucuronic acid dehydrogenase (UDP-4-keto-hexauronic acid decarboxylating) (arnA, pmrI, K10011): E. coli arnA

Cross-references:
RHEA: 24705
